MetaCyc pathway: L-ascorbate biosynthesis II (L-gulose pathway)

6 reactions in ModelSEED biochemistry, ordered through shared intermediates.

1. rxn07487 | R07672 | GDP-mannose <=> GDP-L-gulose | EC 5.1.3.-, 5.1.3.18; dG'0 -0.4 +/- 0.0 kcal/mol (openTECR)
2. rxn26774 | RXN4FS-8.c | Phosphate + GDP-L-gulose <=> GDP + H+ + L-Gulose 1-phosphate | dG'0 0.0 +/- 0.7 kcal/mol (eQuilibrator)
3. rxn26775 | RXN4FS-9.c | H2O + L-Gulose 1-phosphate => Phosphate + L-Gulose | dG'0 -5.2 +/- 0.4 kcal/mol (eQuilibrator)
4. rxn26757 | RXN4FS-10.c | L-Gulose => 2 H+ + L-Gulonolactone | dG'0 -14.1 +/- 0.6 kcal/mol (eQuilibrator)
5. rxn44140 | unnamed reaction | L-Gulonolactone + 2 Cytochromes-C-Oxidized <=> L-Ascorbate + 3 H+ + 2 Cytochromes-C-Reduced
6. rxn45565 | L-gulose 1-dehydrogenase | NAD + L-Gulose <=> NADH + H+ + L-Gulonolactone | dG'0 -3.7 +/- 1.2 kcal/mol (openTECR)

Classes: Ascorbate Biosynthesis; Vitamin Biosynthesis; Cofactor, Prosthetic Group, Electron Carrier, and Vitamin Biosynthesis